# PTS system mannitol-specific EIICBA component (mtlA, b3599, UniProt P00550); also called EIICBA-Mtl, EII-Mtl, Mannitol permease IIC component, PTS system mannitol-specific EIIC component, Mannitol-specific phosphotransferase enzyme IIB component, PTS system mannitol-specific EIIB component, Mannitol-specific phosphotransferase enzyme IIA component, PTS system mannitol-specific EIIA component

Organism: Escherichia coli K-12 MG1655
EC: 2.7.1.197
Location: Cell inner membrane; Multi-pass membrane protein
General function: Involved in transporter activity
Specific function: The phosphoenolpyruvate-dependent sugar phosphotransferase system (sugar PTS), a major carbohydrate active -transport system, catalyzes the phosphorylation of incoming sugar substrates concomitantly with their translocation across the cell membrane. This system is involved in mannitol transport

## Reactions
Protein EIIB N(pi)-phospho-L-histidine/cysteine + Sucrose => protein EIIB + sugar phosphate (PMID 22102590)
Protein N(pi)-phospho-L-histidine + Sugar <=> Protein histidine + Sugar phosphate (R03076)
Protein EIIA N(pi)-phospho-L-histidine + protein EIIB => protein EIIA + protein EIIB N(pi)-phospho-L-histidine/cysteine
Protein N(pi)-phospho-L-histidine + Mannitol <=> Protein histidine + Sorbitol-6-phosphate
Mannitol + HPr - phosphorylated => Mannitol 1-phosphate + HPr
Diacetylchitobiose + HPr - phosphorylated => Diacetylchitobiose-6-phosphate + HPr

## Pathways
Amino sugar and nucleotide sugar metabolism (ec00520); Ascorbate and aldarate metabolism (ec00053); Fructose and mannose metabolism (ec00051); Galactose metabolism (ec00052); Glycolysis / Gluconeogenesis (ec00010); Metabolic pathways (eco01100); Microbial metabolism in diverse environments (ec01120); Pentose phosphate pathway (ec00030); Starch and sucrose metabolism (ec00500)

## Metabolites
Diacetylchitobiose-6-phosphate; Mannitol; Mannitol 1-phosphate; Phosphoenolpyruvic acid; Pyruvic acid; Sorbitol-6-phosphate; Sucrose

## Gene Ontology
Component: cell part; integral to membrane; intrinsic to membrane; membrane; membrane part
Function: carbohydrate transmembrane transporter activity; cation transmembrane transporter activity; cation:sugar symporter activity; ion transmembrane transporter activity; protein-N(PI)-phosphohistidine-sugar phosphotransferase activity; solute:cation symporter activity; substrate-specific transmembrane transporter activity; sugar:hydrogen symporter activity; transmembrane transporter activity; transporter activity
Process: carbohydrate transport; establishment of localization; phosphoenolpyruvate-dependent sugar phosphotransferase system; transport

## References
PMID 9278503, PMID 15919996, PMID 3135464, PMID 16738553, PMID 6309813, PMID 3142516, PMID 8041620, PMID 1946374, PMID 9551558